# HOPS tethering complex
Type: complex
Organism: Homo sapiens
Identifier: SIGNOR-C549
Members: VPS41, VPS33A, VPS39, VPS16, VPS11, VPS18

Curated causal relations that act on it:
- RUBCNL (Protein associated with UVRAG as autophagy enhancer) up-regulates the activity of HOPS tethering complex (complex) by binding.
  Evidence (PMID 30704899; Homo sapiens, HEK-293 cell): Under nutrient-rich conditions, mTORC1 phosphorylates Pacer at serine157 to disrupt the association of Pacer with Stx17 and the HOPS complex and thus abolishes Pacer-mediated autophagosome maturation. These results demonstrate that mTORC1-mediated Pacer phosphorylation at S157 inhibits autophagosome maturation by disrupting the association of Pacer with Stx17 and the HOPS complex
- VPS11 (Vacuolar protein sorting-associated protein 11 homolog) is a component of HOPS tethering complex (complex).
  Evidence (PMID 23351085; Homo sapiens): The two Vps-C complexes CORVET (class C core vacuole/endosome tethering) and HOPS (homotypic fusion and vacuole protein sorting) perform diverse biochemical functions in endocytosis: they tether membranes, interact with Rab GTPases, activate and proof-read SNARE assembly to drive membrane fusion, and possibly attach endosomes to the cytoskeleton. The core subunits Vps11, Vps16 and Vps18 present the SNARE-interacting Vps33 subunit on one side and bind the Rab GTPase interaction module through Vps3/Vps8 (in CORVET) or Vps39/Vps41 (in HOPS) on the other side (Fig. 3A) The core subunits Vps11, Vps16 and Vps18 present the SNARE-interacting Vps33 subunit on one side and bind the Rab GTPase interaction module through Vps3/Vps8 (in CORVET) or Vps39/Vps41 (in HOPS) on the other side (Fig. 3A)
- VPS16 (Vacuolar protein sorting-associated protein 16 homolog) is a component of HOPS tethering complex (complex).
  Evidence (PMID 23351085; Homo sapiens): The two Vps-C complexes CORVET (class C core vacuole/endosome tethering) and HOPS (homotypic fusion and vacuole protein sorting) perform diverse biochemical functions in endocytosis: they tether membranes, interact with Rab GTPases, activate and proof-read SNARE assembly to drive membrane fusion, and possibly attach endosomes to the cytoskeleton. The core subunits Vps11, Vps16 and Vps18 present the SNARE-interacting Vps33 subunit on one side and bind the Rab GTPase interaction module through Vps3/Vps8 (in CORVET) or Vps39/Vps41 (in HOPS) on the other side (Fig. 3A) The core subunits Vps11, Vps16 and Vps18 present the SNARE-interacting Vps33 subunit on one side and bind the Rab GTPase interaction module through Vps3/Vps8 (in CORVET) or Vps39/Vps41 (in HOPS) on the other side (Fig. 3A)
- VPS18 (Vacuolar protein sorting-associated protein 18 homolog) is a component of HOPS tethering complex (complex).
  Evidence (PMID 23351085; Homo sapiens): The two Vps-C complexes CORVET (class C core vacuole/endosome tethering) and HOPS (homotypic fusion and vacuole protein sorting) perform diverse biochemical functions in endocytosis: they tether membranes, interact with Rab GTPases, activate and proof-read SNARE assembly to drive membrane fusion, and possibly attach endosomes to the cytoskeleton. The core subunits Vps11, Vps16 and Vps18 present the SNARE-interacting Vps33 subunit on one side and bind the Rab GTPase interaction module through Vps3/Vps8 (in CORVET) or Vps39/Vps41 (in HOPS) on the other side (Fig. 3A) The core subunits Vps11, Vps16 and Vps18 present the SNARE-interacting Vps33 subunit on one side and bind the Rab GTPase interaction module through Vps3/Vps8 (in CORVET) or Vps39/Vps41 (in HOPS) on the other side (Fig. 3A)
- VPS33A (Vacuolar protein sorting-associated protein 33A) is a component of HOPS tethering complex (complex).
  Evidence (PMID 23351085; Homo sapiens): The two Vps-C complexes CORVET (class C core vacuole/endosome tethering) and HOPS (homotypic fusion and vacuole protein sorting) perform diverse biochemical functions in endocytosis: they tether membranes, interact with Rab GTPases, activate and proof-read SNARE assembly to drive membrane fusion, and possibly attach endosomes to the cytoskeleton. The core subunits Vps11, Vps16 and Vps18 present the SNARE-interacting Vps33 subunit on one side and bind the Rab GTPase interaction module through Vps3/Vps8 (in CORVET) or Vps39/Vps41 (in HOPS) on the other side (Fig. 3A) The core subunits Vps11, Vps16 and Vps18 present the SNARE-interacting Vps33 subunit on one side and bind the Rab GTPase interaction module through Vps3/Vps8 (in CORVET) or Vps39/Vps41 (in HOPS) on the other side (Fig. 3A)
- VPS39 (Vam6/Vps39-like protein) is a component of HOPS tethering complex (complex).
  Evidence (PMID 23351085; Homo sapiens): The two Vps-C complexes CORVET (class C core vacuole/endosome tethering) and HOPS (homotypic fusion and vacuole protein sorting) perform diverse biochemical functions in endocytosis: they tether membranes, interact with Rab GTPases, activate and proof-read SNARE assembly to drive membrane fusion, and possibly attach endosomes to the cytoskeleton. The core subunits Vps11, Vps16 and Vps18 present the SNARE-interacting Vps33 subunit on one side and bind the Rab GTPase interaction module through Vps3/Vps8 (in CORVET) or Vps39/Vps41 (in HOPS) on the other side (Fig. 3A) The core subunits Vps11, Vps16 and Vps18 present the SNARE-interacting Vps33 subunit on one side and bind the Rab GTPase interaction module through Vps3/Vps8 (in CORVET) or Vps39/Vps41 (in HOPS) on the other side (Fig. 3A)
- VPS41 (Vacuolar protein sorting-associated protein 41 homolog) is a component of HOPS tethering complex (complex).
  Evidence (PMID 23351085; Homo sapiens): The two Vps-C complexes CORVET (class C core vacuole/endosome tethering) and HOPS (homotypic fusion and vacuole protein sorting) perform diverse biochemical functions in endocytosis: they tether membranes, interact with Rab GTPases, activate and proof-read SNARE assembly to drive membrane fusion, and possibly attach endosomes to the cytoskeleton. The core subunits Vps11, Vps16 and Vps18 present the SNARE-interacting Vps33 subunit on one side and bind the Rab GTPase interaction module through Vps3/Vps8 (in CORVET) or Vps39/Vps41 (in HOPS) on the other side (Fig. 3A) The core subunits Vps11, Vps16 and Vps18 present the SNARE-interacting Vps33 subunit on one side and bind the Rab GTPase interaction module through Vps3/Vps8 (in CORVET) or Vps39/Vps41 (in HOPS) on the other side (Fig. 3A)